Organism: Homo sapiens
Source: UniProt location, location

Members (5):
- CD46, EQTN, IZUMO3, SPACA1, SPACA4

Category: Acrosome inner membrane